Kinetic measurements of one enzymatic reaction
Bifidobacterium bifidum: lacto-N-biosidase (EC 3.2.1.140), lnbB (B3TLD6). Source: Bifidobacterium bifidum lacto-N-biosidase, a critical enzyme for the degradation of human milk oligosaccharides with a type 1 structure (PMID 18469123).
  forward direction; recombinant; 25 °C; Km(p-Nitrophenyl lacto-N-bioside) 6.8e-05 M, kcat 89 s^-1
Bifidobacterium bifidum: lacto-N-biosidase (EC 3.2.1.140), lnbB (B3TLD6). Source: Crystal structures of a glycoside hydrolase family 20 lacto-N-biosidase from Bifidobacterium bifidum (PMID 23479733).
  forward direction; rate law Michaelis-Menten; recombinant; 30 °C; kcat 15 ± 1 s^-1, concentration(unknown compound) 1.3e-08 M, kcat/Km(p-Nitrophenyl lacto-N-bioside) 1.6e+05 ± 1e+04 M^-1 s^-1, Km(p-Nitrophenyl lacto-N-bioside) 9.9e-05 ± 1.1e-05 M
  forward direction
Bifidobacterium bifidum: lacto-N-biosidase (EC 3.2.1.140), lnbB (B3TLD6). Source: Novel substrate specificities of two lacto-N-biosidases towards β-linked galacto-N-biose-containing oligosaccharides of globo H, Gb5, and GA1 (PMID 25839135).
  forward direction; rate law Michaelis-Menten; recombinant; 30 °C; kcat 16 s^-1, Km(p-Nitrophenyl lacto-N-bioside) 0 to 5e-05 M, concentration(unknown compound) 0.0001 to 0.0008 mg/ml
Bifidobacterium bifidum: lacto-N-biosidase (EC 3.2.1.140), lnbB (B3TLD6). Source: Transglycosylation Activity of Engineered Bifidobacterium Lacto-N-Biosidase Mutants at Donor Subsites for Lacto-N-Tetraose Synthesis (PMID 33810098).
  forward direction; rate law Michaelis-Menten; recombinant; 30 °C; kcat 80 ± 8 s^-1, concentration(p-Nitrophenyl lacto-N-bioside) 1e-05 to 0.001 M, Km(p-Nitrophenyl lacto-N-bioside) 0.00052 ± 0.00012 M, concentration(unknown compound) 1e-08 to 1e-06 M, kcat/Km(p-Nitrophenyl lacto-N-bioside) 1.53e+05 M^-1 s^-1
  forward direction
Bifidobacterium longum: lacto-N-biosidase (EC 3.2.1.140), lnbX (P0DW93). Source: Lacto-N-biosidase encoded by a novel gene of Bifidobacterium longum subspecies longum shows unique substrate specificity and requires a designated chaperone for its active expression (PMID 23843461).
  forward direction; rate law Michaelis-Menten; recombinant; 25 °C; Km(p-Nitrophenyl lacto-N-bioside) 0.000119 ± 2.2e-05 M, concentration(unknown compound) 9e-10 M, kcat 96.1 ± 4.1 s^-1, kcat/Km(p-Nitrophenyl lacto-N-bioside) 8.06e+05 ± 1.23e+05 M^-1 s^-1
Bifidobacterium longum: lacto-N-biosidase (EC 3.2.1.140), lnbX (P0DW93). Source: Novel substrate specificities of two lacto-N-biosidases towards β-linked galacto-N-biose-containing oligosaccharides of globo H, Gb5, and GA1 (PMID 25839135).
  forward direction; rate law Michaelis-Menten; recombinant; 30 °C; concentration(unknown compound) 9e-05 to 0.0003 mg/ml, kcat 88 s^-1, Km(p-Nitrophenyl lacto-N-bioside) 0.00012 M, kcat/Km(p-Nitrophenyl lacto-N-bioside) 7.3e+05 M^-1 s^-1
  forward direction; inhibited by N-Acetylgalactosamine; rate law Competitive inhibition; recombinant; 30 °C; concentration(N-Acetylgalactosamine) 0.01 M, Ki(N-Acetylgalactosamine) 0.0064 M, concentration(unknown compound) 9.2e-05 mg/ml, concentration(p-Nitrophenyl lacto-N-bioside) 0 to 0.0005 M
Bifidobacterium longum: lacto-N-biosidase (EC 3.2.1.140), lnbX (P0DW93). Source: Crystal structures of glycoside hydrolase family 136 lacto-N-biosidases from monkey gut- and human adult gut bacteria (PMID 35092420).
  forward direction
  values for mutant BlLnbXc C-terminal truncated (31-625), 25.0 °C: Km(p-Nitrophenyl lacto-N-bioside) 0.000164 M, kcat(p-Nitrophenyl lacto-N-bioside) 52 s^-1, kcat/Km(p-Nitrophenyl lacto-N-bioside) 3.18e+05 M^-1 s^-1
Bifidobacterium saguini: lacto-N-biosidase (EC 3.2.1.140), A0A087D8U9. Source: Crystal structures of glycoside hydrolase family 136 lacto-N-biosidases from monkey gut- and human adult gut bacteria (PMID 35092420).
  forward direction
  values for mutant BsaXc C-terminal truncated (34-640), 25.0 °C: Km(p-Nitrophenyl lacto-N-bioside) 0.000114 M, kcat(p-Nitrophenyl lacto-N-bioside) 45 s^-1, kcat/Km(p-Nitrophenyl lacto-N-bioside) 3.99e+05 M^-1 s^-1
Ruminococcus lactaris: lacto-N-biosidase (EC 3.2.1.140), RUMLAC_00599 (B5CMC4). Source: Crystal structures of glycoside hydrolase family 136 lacto-N-biosidases from monkey gut- and human adult gut bacteria (PMID 35092420).
  forward direction
  values for mutant RlXc C-terminal truncated (27-607), 25.0 °C: Km(p-Nitrophenyl lacto-N-bioside) 5.8e-05 M, kcat(p-Nitrophenyl lacto-N-bioside) 17 s^-1, kcat/Km(p-Nitrophenyl lacto-N-bioside) 2.89e+05 M^-1 s^-1
Tyzzerella nexilis: lacto-N-biosidase (EC 3.2.1.140). Source: Crystal structures of glycoside hydrolase family 136 lacto-N-biosidases from monkey gut- and human adult gut bacteria (PMID 35092420).
  forward direction
  values for mutant TnXc C-terminal truncated (31-605), 25.0 °C: Km(p-Nitrophenyl lacto-N-bioside) 0.000133 M, kcat(p-Nitrophenyl lacto-N-bioside) 27 s^-1, kcat/Km(p-Nitrophenyl lacto-N-bioside) 2.01e+05 M^-1 s^-1

Reaction: H2O + p-Nitrophenyl lacto-N-bioside <-> p-Nitrophenol + Lacto-N-biose (SABIO-RK)